Organism: Homo sapiens
Source: HGNC, mainclass

Members (3):
BHMT, BHMT2, MTR

Category: Homocysteine domain containing methyltransferases